MNXR206636: reaction in the MetaNetX namespace

Reaction: (2E,9Z,12Z,15Z,18Z)-tetracosapentaenoyl-CoA (MNXM145987) + H2O (WATER) = 3(S)-hydroxy-tetracosa-12,15,18,21-all-cis-tetraenoyl-CoA (MNXM1560352)
Mass and charge balanced.
Compounds:
- (2E,9Z,12Z,15Z,18Z)-tetracosapentaenoyl-CoA (MNXM145987; chebi:76418), C45H68N7O17P3S, charge -4, SMILES CCCCC/C=C\C/C=C\C/C=C\C/C=C\CCCCC/C=C/C(=O)SCCNC(=O)CCNC(=O)[C@H](O)C(C)(C)COP(=O)([O-])OP(=O)([O-])OC[C@H]1O[C@@H](N2C=NC3=C2N=CN=C3N)[C@H](O)[C@@H]1OP(=O)([O-])[O-]
- H2O (WATER; mnx:WATER), H2O, charge 0, SMILES [H]O[H]
- 3(S)-hydroxy-tetracosa-12,15,18,21-all-cis-tetraenoyl-CoA (MNXM1560352; vmhM:CE4849), C45H70N7O18P3S, charge -4, SMILES CCC=CCC=CCC=CCC=CCCCCCCCCC(O)CC(=O)SCCN=C([O-])CCN=C([O-])C(O)C(C)(C)COP(=O)(O)OP(=O)(O)OCC1OC(N2C=NC3=C(N)N=CN=C32)C(O)C1OP(=O)([O-])[O-]

The same reaction in each source database:
- VMH RE3155C: 3(S)-hydroxy-tetracosa-12,15,18,21-all-cis-tetraenoyl-CoA => Water + 2-trans-9,12,15,18-all-cis-tetracosapentaenoyl-CoA
- VMH RE3155R: 3(S)-hydroxy-tetracosa-12,15,18,21-all-cis-tetraenoyl-CoA => Water + 2-trans-9,12,15,18-all-cis-tetracosapentaenoyl-CoA
